# pterin-4-alpha-carbinolamine dehydratase (phhB, PA0871)

Organism: Pseudomonas aeruginosa PAO1
Location: Cytoplasmic
General function: L-phenylalanine catabolic process, tetrahydrobiopterin biosynthetic process
Specific function: 4-alpha-hydroxytetrahydrobiopterin dehydratase activity

## Gene Ontology
Function: 4-alpha-hydroxytetrahydrobiopterin dehydratase activity
Process: L-phenylalanine catabolic process; tetrahydrobiopterin biosynthetic process